Reaction: 5'-Methylthioinosine + H2O = aldehydo S-methyl-5-thio-D-ribose + hypoxanthine
Not balanced or not checked.
Compounds:
- 5'-Methylthioinosine (MNXM166511; sabiorkM:28290)
- H2O (WATER; mnx:WATER), H2O, charge 0, SMILES [H]O[H]
- aldehydo S-methyl-5-thio-D-ribose (MNXM729971; chebi:16895), C6H12O4S, charge 0, SMILES CSC[C@@H](O)[C@@H](O)[C@@H](O)C=O
- hypoxanthine (MNXM732487; chebi:17368), C5H4N4O, charge 0, SMILES O=C1NC=NC2=C1NC=N2

The same reaction in each source database:
- SABIO-RK: H2O + 5'-Methylthioinosine = Hypoxanthine + 5-Methylthio-D-ribose

Names: methylthioadenosine nucleosidase
EC numbers: 3.2.2.16 (methylthioadenosine nucleosidase)
Source identifiers: SABIO-RK 13028
MetaNetX MNXR131692
